Reaction: (1'S,5'R)-hydroxyaverantin:NAD+ oxidoreductase
KEGG reaction R10311

Equation:
(1'S,5'R)-5'-Hydroxyaverantin + NAD+ <=> 5'-Oxoaverantin + NADH + H+

Compounds:
* NAD+ (C00003, C21H28N7O14P2)
* NADH (C00004, C21H29N7O14P2)
* H+ (C00080, H)
* (1'S,5'R)-5'-Hydroxyaverantin (C20501, C20H20O8)
* 5'-Oxoaverantin (C20502, C20H18O8)

Substrate-product pairs:
* NAD+ / NADH (RC00001)
* (1'S,5'R)-5'-Hydroxyaverantin / 5'-Oxoaverantin (RC00117)

Pathways:
* Aflatoxin biosynthesis (map00254)
* Biosynthesis of secondary metabolites (map01110)

Modules:
* Aflatoxin biosynthesis, malonyl-CoA => aflatoxin B1 (M00937)

Enzymes:
* 5'-hydroxyaverantin dehydrogenase (EC 1.1.1.352)

Orthologs:
* 5'-hydroxyaverantin dehydrogenase (ADHA, K17652)

Cross-references:
* RHEA: 35482
